# The Small Integral Membrane Protein (SIMP) Family (TC 1.A.113)

Transporter Classification Database family. Class 1: Channels/Pores; subclass 1.A: α-Type Channels. Superfamily: Phospholemman/SIMP/Viroporin (PSV) Superfamily. 22 transport systems.

1.A.113.1.1  The small integral membrane protein 22 of 81 aas and 1 TM
  Example: Small integral membrane protein 22 of Stegastes partitus
  Protein: XP_008298151 - XP_008298151.1 PREDICTED: small integral membrane protein 22 - Stegastes partitus - 1 TMS

1.A.113.1.2  Small integral membrane protein 5 isoform X1 of 119 aas and 1 TM
  Example: Small integral membrane protein 5 isoform X1 of Anolis carolinensis
  Protein: XP_008102640 - XP_008102640.1 PREDICTED: small integral membrane protein 5 isoform X1 - Anolis carolinensis - 1 TMS

1.A.113.1.3  ELN homologue of unknown function with 158 aas and 2 TMSs
  Example: ELN homologue of Alligator mississippiensis (American alligator)
  Protein: KYO31156.1 - small integral membrane protein 5 - Alligator mississippiensis - 2 TMS

1.A.113.1.4  Small integral membrane DUF4713 protein 22 of 83 aas and 1 TMS
  Example: Small membrane protein-22 of Sorex araneus
  Protein: XP_012787199.1 - PREDICTED: small integral membrane protein 22 - Sorex araneus - 1 TMS

1.A.113.1.5  Small integral membrane protein 18 of 111 aas and 1 TMS
  Example: Protein 18 of Phascolarctos cinereus
  Protein: XP_020863947.1 - small integral membrane protein 18 - Phascolarctos cinereus - 1 TMS

1.A.113.2.1  Uncharacterized protein of 112 aas and 1 TMS.
  Example: UP of Scleropages formosus (Asian bonytongue)
  Protein: XP_018608656.1 - PREDICTED: uncharacterized protein KIAA0040 homolog - Scleropages formosus - 1 TMS

1.A.113.2.2  Uncharacterized protein of 112 aas and 1 TMS.
  Example: UP of Empidonax traillii
  Protein: XP_027748689.1 - uncharacterized protein KIAA0040 homolog - Empidonax traillii - 1 TMS

1.A.113.2.3  Uncharacterized protein of 108 aas and 1 TMS.
  Example: UP of Electrophorus electricus (Electric eel) (Gymnotus electricus)
  Protein: XP_026867148.1 - uncharacterized protein KIAA0040 homolog - Electrophorus electricus - 1 TMS

1.A.113.3.1  Uncharacterized protein of 109 aas and 1 TMS.
  Example: UP of Apis mellifera
  Protein: XP_006559331.1 - uncharacterized protein LOC100576840 - Apis mellifera - 1 TMS

1.A.113.3.2  Uncharacterized protein of 77 aas and 1 TMS.
  Example: UP of Anopheles gambiae (African malaria mosquito)
  Protein: A7UVN0 - AGAP001413-PA - Anopheles gambiae (African malaria mosquito) - 1 TMS

1.A.113.3.3  Uncharacterized protein of 84 aas and 1 TMS.
  Example: UP of Harpegnathos saltator (Jerdon's jumping ant)
  Protein: E2BIW7 - Uncharacterized protein - Harpegnathos saltator (Jerdon's jumping ant) - 1 TMS

1.A.113.3.4  Uncharacterized protein of 81 aas and 1 TMS
  Example: UP of Helicoverpa armigera
  Protein: PZC86655.1 - hypothetical protein B5X24_HaOG206216 - Helicoverpa armigera - 1 TMS

1.A.113.3.5  Uncharacterized protein of 97 aas and 1 TMS
  Example: UP of Nasonia vitripennis (Parasitic wasp)
  Protein: XP_008210033.1 - PREDICTED: uncharacterized protein LOC103316705 - Nasonia vitripennis - 1 TMS

1.A.113.3.6  Uncharacteerized protein of 84 aas and 1 TMS
  Example: UP of Nicrophorus vespilloides (Boreal carrion beetle)
  Protein: XP_017768157.1 - PREDICTED: uncharacterized protein LOC108556519 - Nicrophorus vespilloides - 1 TMS

1.A.113.3.7  Uncharacterized protein of 87 aas and 1 TMS
  Example: UP of Laodelphax striatella (small brown planthopper)
  Protein: RZF48817.1 - hypothetical protein LSTR_LSTR003197 - Laodelphax striatella - 1 TMS

1.A.113.3.8  Uncharacterized protein of 192 aas and 2 putative TMSs.
  Example: UP of Folsomia candida (Springtail)
  Protein: OXA53280.1 - hypothetical protein Fcan01_12316 - Folsomia candida - 2 TMS

1.A.113.5.1  Endoregulin, ELN, also called small integral membrane protein-6, SMIM6, is of 62 aas and 1 TMS. This protein and the other members of the phospholamban family have been designated "micropeptides". Micropeptides function as regulators of calcium-dependent signaling in muscle. The sarco/endoplasmic reticulum Ca2+ ATPase (SERCA TC# 3.A.3.2.7), is the membrane pump that promotes muscle relaxation by taking up Ca2+ into the sarcoplasmic reticulum. It is directly inhibited by three known muscle-specific micropeptides: myoregulin (MLN), phospholamban (PLN) and sarcolipin (SLN). In non muscle cells, there are two other such micopeptides, endoregulin (ELN) and "another-regulin (ALN) (Anderson et al. 2016). Endoregulin is also known as "small integral membrane protein-6" (SMIM6) while ALN is also known as Protein C4 orf3 (C4orf3). These proteins share key amino acids with their muscle-specific counterparts and function as direct inhibitors of SERCA pump activity. The distribution of transcripts encoding ELN and ALN mirrored that of SERCA isoform-encoding transcripts in nonmuscle cell types. Thus, these two proteins are additional members of the SERCA-inhibitory micropeptide family, revealing a conserved mechanism for the control of intracellular Ca2+ dynamics in both muscle and nonmuscle cell types (Anderson et al. 2016).
  Example: Endoregulin of Homo sapiens
  Protein: ERLN (P0DI80) - Endoregulin - Homo sapiens (Human) - 1 TMS - Membrane / Single-pass membrane protein

1.A.113.5.2  ELN homologue of 78 aas and 1 TMS.
  Example: ELN homologue of Nothobranchius furzeri
  Protein: XP_015819244.1 - PREDICTED: small integral membrane protein 6-like - Nothobranchius furzeri - 1 TMS

1.A.113.5.3  ELN homologue of 75 aas and 1 TMS.
  Example: ELN of Larimichthys crocea (large yellow croaker)
  Protein: KKF25743.1 - hypothetical protein EH28_09642 - Larimichthys crocea - 1 TMS

1.A.113.5.4  Bacterial ELN homologue of unknown function with 101 aas and 1 TMS
  Example: ELN homologue of Desulfobacteraceae bacterium
  Protein: OQY25394.1 - hypothetical protein B6I37_01165 - Desulfobacteraceae bacterium 4572_35.2 - 1 TMS

1.A.113.5.5  ELN homologue of 85 aas and 1 TMS
  Example: ELN homologue of Thermotoga sp.
  Protein: WP_012310637.1 - MULTISPECIES: membrane protein - Thermotoga - 1 TMS

1.A.113.5.6  Small integral membrane protein 6 of 56 aas and 1 TMS, ELN.
  Example: ELN of Mus musculus
  Substrates: ion
  Protein: NP_001156470.1 - small integral membrane protein 6 - Mus musculus - 1 TMS